HRH2: pathway-derived functional interactions
Reactome functional interaction network. Organism: Homo sapiens.

- HRH2 is acted on by [catalysis, same complex, shared input] GNAS, GNB1, GNG2.
- HRH2 is acted on by [catalysis, shared input] ADORA2B.
- HRH2 is acted on by [catalysis] GRK1, GRK2, GRK3, GRK4, GRK5, GRK6, GRK7.
- HRH2 is acted on by [expression control] STAT3.
- HRH2 is functionally linked, without direction, to [same complex, shared input] ARRB1, ARRB2, GNAL, GNG10, GNG12, GNG3, GNG4, GNG5, GNG7, GNG8, GNGT1, GNGT2.